A compound

Properties
* Formula: C6H12O4
* Exact mass: 148.0736
* Mol weight: 148.16

Reactions
* this compound + NAD+ <=> (R)-4-Dehydropantoate + NADH + H+ (R02471, EC 1.1.1.106)
* this compound + NADP+ <=> 2-Dehydropantoate + NADPH + H+ (R02472, EC 1.1.1.169)
* ATP + this compound + beta-Alanine <=> AMP + Diphosphate + Pantothenate (R02473, EC 6.3.2.1)
* Pantothenate + H2O <=> this compound + beta-Alanine (R02474, EC 3.5.1.22)
* ATP + this compound <=> ADP + (R)-4-Phosphopantoate (R09378, EC 2.7.1.169)
* ATP + this compound + beta-Alanine <=> ADP + Orthophosphate + Pantothenate (R10821, EC 6.3.2.44)

Pathways
* Pantothenate and CoA biosynthesis (map00770)
* Metabolic pathways (map01100)
* Biosynthesis of secondary metabolites (map01110)
* Biosynthesis of cofactors (map01240)

Modules
* Pantothenate biosynthesis, valine/L-aspartate => pantothenate (M00119)
* Pantothenate biosynthesis, 2-oxoisovalerate/spermine => pantothenate (M00913)
* Coenzyme A biosynthesis, archaea, 2-oxoisovalerate => 4-phosphopantoate => CoA (M00914)

The compound described above: (R)-Pantoate
KEGG compound C00522
Also called: Pantoate; Pantoic acid

Cross-references
* CAS: 470-29-1
* PubChem: 3805
* ChEBI: 14737 15980 18697
* KNApSAcK: C00007622
* PDB-CCD: PAF[PDBj]
* J-GLOBAL: J23.325K
